LINC01234 (Homo sapiens): relations recorded in Comparative Toxicogenomics Database
Pathway Commons computed the links between genes from records about chemicals. Many just mean that two genes share a chemical or a treatment in the cited papers.

LINC01234 has its expression controlled by NOG [PMID 27188386].
LINC01234 is affected by Aflatoxin B2 alpha [PMID 30157460]; acrylamide [PMID 32763439]; benzo[e]pyrene [PMID 30157460]; dorsomorphin [PMID 27188386]; entinostat [PMID 27188386]; methapyrilene [PMID 30157460]; methylmercury chloride [PMID 28001369]; p-chloromercuribenzoic acid [PMID 26272509, 27188386]; phenylmercury acetate [PMID 26272509, 27188386]; valproic acid [PMID 25979313, 28001369].